Left side:
- rhodomycin D [rhodomycin D(1+)]: CHEBI:77073; formula C28H32NO11, charge 1; SMILES CC[C@@]1(O)C[C@H](O[C@H]2C[C@H]([NH3+])[C@H](O)[C@H](C)O2)c2c(O)c3c(c(O)c2[C@H]1C(=O)OC)C(=O)c1cccc(O)c1C3=O
- H2O [water]: CHEBI:15377; formula H2O, charge 0; SMILES O
Right side:
- 10-carboxy-13-deoxycarminomycin [10-carboxy-13-deoxycarminomycin zwitterion]: CHEBI:77077; formula C27H29NO11, charge 0; SMILES CC[C@@]1(O)C[C@H](O[C@H]2C[C@H]([NH3+])[C@H](O)[C@H](C)O2)c2c(O)c3c(c(O)c2[C@H]1C(=O)[O-])C(=O)c1cccc(O)c1C3=O
- methanol: CHEBI:17790; formula CH4O, charge 0; SMILES CO
- H(+) [hydron]: CHEBI:15378; formula H, charge 1; SMILES [H+]
Reaction SMILES (left to right): CC[C@@]1(O)C[C@H](O[C@H]2C[C@H]([NH3+])[C@H](O)[C@H](C)O2)C2=C(C(O)=C3C(=O)C4=CC=CC(O)=C4C(=O)C3=C2O)[C@H]1C(=O)OC.[H]O[H]>>CC[C@@]1(O)C[C@H](O[C@H]2C[C@H]([NH3+])[C@H](O)[C@H](C)O2)C2=C(C(O)=C3C(=O)C4=CC=CC(O)=C4C(=O)C3=C2O)[C@H]1C(=O)[O-].CO.[H+]
Status: approved, chemically balanced.

Enzymes curated in Swiss-Prot (2 proteins, 2 organisms):
- Streptomyces sp. (strain C5): dauP, Rhodomycin D methylesterase DauP (Q55217; experimental; PMID:9098063)
- Streptomyces peucetius: dnrP, Rhodomycin D methylesterase DnrP (Q54809)

Literature: PMID:9098063

These participants make up RHEA:40247: rhodomycin D + H2O = 10-carboxy-13-deoxycarminomycin + methanol + H(+)
Cross-references: MetaCyc RXN-14856; KEGG R06685
